Cytarabine
Danio rerio, Comparative Toxicogenomics Database, MeSH D003561

Effects on cell and tissue processes:
- [1-Methyl-4-phenyl-1,2,3,6-tetrahydropyridine affects pyrimidine nucleoside metabolic process] which results in decreased abundance of Cytarabine, in Embryo, Nonmammalian (PMID 38925209)
- nicotinamide-beta-riboside inhibits the reaction [[1-Methyl-4-phenyl-1,2,3,6-tetrahydropyridine affects pyrimidine nucleoside metabolic process] which results in decreased abundance of Cytarabine], in Embryo, Nonmammalian (PMID 38925209)
